Current understanding of LPA/LPA5R stimulation of NHE3 activity and mobility based on current studies and the previous reports from the laboratory of Yun and colleagues (, )
Lysophosphatidic acid stimulation of NHE3 exocytosis in polarized epithelial cells occurs with release from NHERF2 via ERK-PLC-PKCδ signaling. Boyoung Cha, et al. Am J Physiol Cell Physiol. 2014 Jul 1;307(1):C55-C65. PMC4080180, F12

Current understanding of LPA/LPA5R stimulation of NHE3 activity and mobility based on current studies and the previous reports from the laboratory of Yun and colleagues (, ). Please note that NHERF2 is involved in the pathway in at least three steps, anchoring the LPA5R (), binding PLC (), and binding and releasing NHE3;? identify steps at which detailed understanding remain to be identified. BB, brush border; IP3, inositol 1,4,5-trisphosphate; DAG, diacylglycerol.

Possible Homo sapiens genes, matched automatically to the figure's text: RHO, EGFR, LPA, NHERF2
